Reaction: NADH (MNXM10) + 7-(dimethylamino)coumarin-4-carboxylate (MNXM166658) = 7-(dimethylamino)coumarin-4-carboxaldehyde (MNXM166657) + NAD(+) (MNXM8) + H2O (WATER)
Not balanced or not checked.
Compounds:
- NADH (MNXM10; chebi:57945), C21H27N7O14P2, charge -2, SMILES NC(=O)C1=CN([C@@H]2O[C@H](COP(=O)([O-])OP(=O)([O-])OC[C@H]3O[C@@H](N4C=NC5=C4N=CN=C5N)[C@H](O)[C@@H]3O)[C@@H](O)[C@H]2O)C=CC1
- 7-(dimethylamino)coumarin-4-carboxylate (MNXM166658; sabiorkM:20944)
- 7-(dimethylamino)coumarin-4-carboxaldehyde (MNXM166657; sabiorkM:20943)
- NAD(+) (MNXM8; chebi:57540), C21H26N7O14P2, charge -1, SMILES NC(=O)C1=CC=C[N+]([C@@H]2O[C@H](COP(=O)([O-])OP(=O)([O-])OC[C@H]3O[C@@H](N4C=NC5=C4N=CN=C5N)[C@H](O)[C@@H]3O)[C@@H](O)[C@H]2O)=C1
- H2O (WATER; mnx:WATER), H2O, charge 0, SMILES [H]O[H]

The same reaction in each source database:
- SABIO-RK: NAD+ + H2O + 7-(dimethylamino)coumarin-4-carboxaldehyde = NADH + H+ + 7-(dimethylamino)coumarin-4-carboxylate

Names: aldehyde dehydrogenase (NAD(+))
EC numbers: 1.2.1.3 (aldehyde dehydrogenase (NAD(+)))
Source identifiers: SABIO-RK 6908
MetaNetX MNXR133046
